Fenbutatin oxide
KEGG compound C15435
Also called: Bis[tris(2-methyl-2-phenylpropyl)tin]oxide

[Properties]
- Formula: C60H78OSn2
- Exact mass: 1054.4097
- Mol weight: 1052.68

[Classification]
- Pesticides > Pesticides > Insecticides > Acaricides

[Cross-references]
- CAS: 13356-08-6
- PubChem: 17396432
- NIKKAJI: J962H
